Cyclopentolate
KEGG drug group DG01141

Class
* Neuropsychiatric agent
* DG01491  Muscarinic cholinergic receptor antagonist

Members
* D07759  Cyclopentolate (INN)
* D01002  Cyclopentolate hydrochloride (JP19/USP)  <JP/US>

Comment
* ATC code: S01FA04
